Transcription factor: SKI (SKI proto-oncogene)
Species: Homo sapiens
Database: TRRUST v2
Content: regulatory links found by sentence-based text mining and checked by hand

Activated targets (2):
- FHL2 (four and a half LIM domains 2): PMID 14583455
- MDM2 (MDM2 proto-oncogene): PMID 22411991
